Ligand: Cdh11
Organism: Mus musculus
Protein name: Cadherin-11

Receptors in cell-cell communication lists:
Cdh11 (Cadherin-11): listed by Baccin 2020, ConnectomeDB2025; membrane ligand; curators' verdict: correct; PMID 29742438, 19513270
Cdh8 (Cadherin-8): listed by ConnectomeDB2025; PMID 29742438
Mtnr1b (Melatonin receptor type 1B): listed by NicheNet v1; predicted